EC 1.1.1.170: 3beta-hydroxysteroid-4alpha-carboxylate 3-dehydrogenase (decarboxylating) (BRENDA)
Reaction: a 3beta-hydroxysteroid-4alpha-carboxylate + NAD(P)+ = a 3-oxosteroid + CO2 + NAD(P)H
Class: Oxidoreductases > Acting on the CH-OH group of donors > With NAD+ or NADP+ as acceptor
Synonyms: 3beta-hydroxy-4alpha-methylcholestenecarboxylate 3-dehydrogenase (decarboxylating), 3beta-hydroxy-4beta-methylcholestenoate dehydrogenase, 4alpha-carboxylic acid decarboxylase, C-3 sterol dehydrogenase(C-4 decarboxylase), Erg26, Erg26p, NSDHL, sterol 4alpha-carboxylic decarboxylase, sterol-4-alpha-carboxylate 3-dehydrogenase, sterol-4-alpha-carboxylate-3-dehydrogenase, sterol-4alpha-carboxylate 3-dehydrogenase
BRENDA pathways: cholesterol biosynthesis
KEGG pathways: Biosynthesis of secondary metabolites; Steroid biosynthesis
MetaCyc pathways: cholesterol biosynthesis (diatoms); cholesterol biosynthesis I; cholesterol biosynthesis II (via 24,25-dihydrolanosterol); zymosterol biosynthesis

Protein in Saccharomyces cerevisiae: studied in [Gachotte 1998]; ERG26 (P53199) [Helliwell 2015]
Natural substrates and products in Saccharomyces cerevisiae: a 3beta-hydroxysteroid-4alpha-carboxylate + NAD(P)+ -> a 3-oxosteroid + CO2 + NAD(P)H [Helliwell 2015]
Substrates and products in Saccharomyces cerevisiae: 4alpha-carboxy-4beta-methyl-5alpha-cholesta-8,24-dien-3beta-ol + NADP+ -> 3-dehydro-4-methylzymosterol + NADPH + CO2 [Gachotte 1998]; 4alpha-carboxy-5alpha-cholesta-8,24-dien-3beta-ol + NADP+ -> 5alpha-cholesta-8,24-dien-3-one + NADPH + CO2 [Gachotte 1998]; 3beta-hydroxy-cholest-8,24-dien-4alpha-carboxylate + NAD+ -> 4alpha-methyl-cholest-8,24-dien-3-one + CO2 + NADH [Helliwell 2015]
Cofactors in Saccharomyces cerevisiae: NAD+ [Helliwell 2015]
Inhibitors (-) in Saccharomyces cerevisiae: FR171456 (a natural specific inhibitor of yeast Erg26p from Monodictys sp.. Genomic profiling identifies Erg26p as the FR171456 target, the ERG26 heterozygous strain (erg26DELTA/ERG26) shows the most significant hypersensitivity to FR171456. FR171456 is a natural product with cholesterol-lowering properties in animal models. FR171456 significantly alters the levels of cholesterol pathway intermediates in yeast cells. FR171456 causes significant growth inhibition of strain BY4743 at concentrations up to 0.2 mM. Multiple mutations, e.g. Gly90Ser, in enzyme ERG26 confer resistance to FR171456 in growth and enzyme assays. FR171456 inhibits an artificial Hepatitis C viral replicon, and has broad antifungal activity, suggesting potential additional utility as an anti-infective. Erg26p inhibition requires the 4a-carboxyl group of FR171456, substitution of the 4alpha-carboxylic group of FR171456 by a carbobenzylamido group (Compound-1) decreases inhibition by 300fold. FR171456 docking into a homology model of Erg26p. Modelling FR171456 resistance mutations on Erg26p, overview) [Helliwell 2015]
Ki in Saccharomyces cerevisiae: 0.00135 mM for FR171456 (in vitro inhibition, pH 7.5, 30°C) [Helliwell 2015]
IC50 in Saccharomyces cerevisiae: 0.0022 mM for FR171456 (in vitro inhibition, pH 7.5, 30°C) [Helliwell 2015]
KM in Saccharomyces cerevisiae: Michaelis-Menten kinetics [Helliwell 2015]; 0.55 mM for 3beta-hydroxy-cholest-8,24-dien-4alpha-carboxylate (pH 7.5, 30°C) [Helliwell 2015]
Function in Saccharomyces cerevisiae: metabolism (the sterol-4-alpha-carboxylate-3-dehydrogenase is an essential enzyme in the ergosterol/cholesterol biosynthesis pathway) [Helliwell 2015]; ERG26p structure homology modeling based on the crystal structure of Pseudomonas aeruginosa UDP-N-acetylglucosamine 4-epimerase complexed with UDP-N-acetylgalactosamine, PDB ID 1SB8 [Helliwell 2015]; physiological function (the sterol-4-alpha-carboxylate-3-dehydrogenase is an essential enzyme in the ergosterol/cholesterol biosynthesis pathway) [Helliwell 2015]
Variants in Saccharomyces cerevisiae: Gly90Ser (naturally occuring mutation of ERG26 that confers resistance to inhibitor FR171456) [Helliwell 2015]; multiple mutations in ERG26 confer resistance to inhibitor FR171456 in growth and enzyme assays. Some of these ERG26 mutations likely alter Erg26 binding to FR171456, based on a structure model of Erg26 [Helliwell 2015]
Subunits in Saccharomyces cerevisiae: ERG26p structure homology modeling based on the crystal structure of Pseudomonas aeruginosa UDP-N-acetylglucosamine 4-epimerase complexed with UDP-N-acetylgalactosamine, PDB ID 1SB8 [Helliwell 2015]
pH optimum in Saccharomyces cerevisiae: 7.5 (assay at) [Helliwell 2015]
Temperature optimum in Saccharomyces cerevisiae: 30 °C (assay at) [Helliwell 2015]
Names used in Saccharomyces cerevisiae: C-3 sterol dehydrogenase(C-4 decarboxylase) [Gachotte 1998]; Erg26 [Helliwell 2015]; Erg26p [Helliwell 2015]; sterol-4-alpha-carboxylate-3-dehydrogenase [Helliwell 2015]

Protein in Homo sapiens: studied in [Caldas 2003]; NSDHL (Q15738) [Helliwell 2015]
Natural substrates and products in Homo sapiens: a 3beta-hydroxysteroid-4alpha-carboxylate + NAD(P)+ -> a 3-oxosteroid + CO2 + NAD(P)H [Helliwell 2015]
Substrates and products in Homo sapiens: 4alpha-carboxy-4beta-methyl-5alpha-cholesta-8-en-3beta-ol + NADP+ -> 4alpha-methyl-5alpha-cholesta-8-en-3-one + NADPH + CO2 (enzyme is involved in the sequential removal of two C-4 methyl groups in post-squalene cholesterol biosynthesis) [Caldas 2003]; 4alpha-carboxy-5alpha-cholesta-8-en-3beta-ol + NADP+ -> 5alpha-cholesta-8-en-3-one + CO2 + NADPH (enzyme is involved in the sequential removal of two C-4 methyl groups in post-squalene cholesterol biosynthesis) [Caldas 2003]; 3beta-hydroxy-cholest-8,24-dien-4alpha-carboxylate + NAD+ -> 4alpha-methyl-cholest-8,24-dien-3-one + CO2 + NADH [Helliwell 2015]
Cofactors in Homo sapiens: NAD+ [Helliwell 2015]
Inhibitors (-) in Homo sapiens: FR171456 (a natural specific inhibitor of mammalian NSDHL from Monodictys sp.. FR171456 is a natural product with cholesterol-lowering properties in animal models. FR171456 significantly alters the levels of cholesterol pathway intermediates in human cells. R171456 inhibits an artificial Hepatitis C viral replicon, and has broad antifungal activity, suggesting potential additional utility as an anti-infective. In a screen to profile compound activity against 503 cancer cell lines only five cell lines are sensitive to FR171456 with IC50 values below 0.005 mM. Calcidiol, a cholesterol metabolite situated downstream of NSDHL, is decreased in a FR171456 dose-dependent manner, consistent with a reduction of cholesterol synthesis, and new derivatives of NSDHL substrates are deteremined in the cells that are no longer effective as substrates) [Helliwell 2015]
IC50 in Homo sapiens: 0.0000063 mM for FR171456 (in a Huh-7 cell-based assay, pH 7.5, 30°C) [Helliwell 2015]; 0.036 mM for FR171456 (in a K-562 cell-based assay, pH 7.5, 30°C) [Helliwell 2015]; 0.08 mM for FR171456 (in a Hep-G2 cell-based assay, pH 7.5, 30°C) [Helliwell 2015]
KM in Homo sapiens: Michaelis-Menten kinetics [Helliwell 2015]
Function in Homo sapiens: malfunction (mutations in NSDHL gene are associated with human CHILD syndrome, congenital hemidysplasia with ichthyosiform nevus and limb defects) [Caldas 2003]; metabolism (the sterol-4-alpha-carboxylate-3-dehydrogenase is an essential enzyme in the ergosterol/cholesterol biosynthesis pathway) [Helliwell 2015]; physiological function (the sterol-4-alpha-carboxylate-3-dehydrogenase is an essential enzyme in the ergosterol/cholesterol biosynthesis pathway) [Helliwell 2015]
Localisation in Homo sapiens: endoplasmic reticulum [Caldas 2003]; lipid droplet (surface of) [Caldas 2003]
Source tissue in Homo sapiens: Huh-7 cell [Helliwell 2015]
pH optimum in Homo sapiens: 7.5 (assay at) [Helliwell 2015]
Temperature optimum in Homo sapiens: 30 °C (assay at) [Helliwell 2015]
Names used in Homo sapiens: C-3 sterol dehydrogenase(C-4 decarboxylase) [Caldas 2003]; NSDHL [Caldas 2003, Helliwell 2015]; sterol-4-alpha-carboxylate-3-dehydrogenase [Helliwell 2015]

Protein in Rattus sp.: studied in [Rahimtula 1972]
Natural substrates and products in Rattus sp.: 3beta-hydroxy-4alpha-methyl-5alpha-cholest-7-ene-4beta-carboxylate + NAD+ -> 4alpha-methyl-5alpha-cholest-7-en-3-one + CO2 + NADH [Rahimtula 1972]; 3beta-hydroxy-4beta-methyl-5alpha-cholest-7-en-4alpha-oic acid + NAD+ => 4alpha-methyl-5alpha-cholest-7-en-3-one + CO2 + NADH (no epimerization of 4beta-isomer into 4alpha-isomer) [Rahimtula 1972]
Cofactors in Rattus sp.: NAD+ (can not be replaced by NADP+) [Rahimtula 1972]
Inhibitors (-) in Rattus sp.: 5alpha-cholest-7-en-3-one (2-9.3% inhibition between 16 and 130 nmol) [Rahimtula 1972]; 5alpha-Cholest-7-en-3beta-ol (15.5-65% inhibition between 30 and 260 nmol) [Rahimtula 1972]; Fe2+ (less than 25% inhibition at 1 mM) [Rahimtula 1972]; Zn2+ (marked inhibition between 0.1 and 1 mM) [Rahimtula 1972]
KM in Rattus sp.: 0.007 mM for 3beta-hydroxy-4beta-methyl-5alpha-cholest-7-en-4alpha-oic acid [Rahimtula 1972]
Specific activity in Rattus sp.: 0.11 µmol/min/mg [Rahimtula 1972]
Source tissue in Rattus sp.: liver [Rahimtula 1972]
Post-translational modification in Rattus sp.: phospholipoprotein (presence of phosphatidylcholine and phosphatidylethanolamine, no loss of activity after removal of phospholipids) [Rahimtula 1972]
pH optimum in Rattus sp.: 8-9 [Rahimtula 1972]
pH range in Rattus sp.: acidic pH results in a very low decarboxylation rate [Rahimtula 1972]
Storage in Rattus sp.: 4°C, 10 mM phosphate buffer, pH 7.4, no loss of activity within 2 weeks [Rahimtula 1972]
Purification in Rattus sp.: near homogeneity, chromatography techniques, sodium deoxycholate solubilization [Rahimtula 1972]
Names used in Rattus sp.: 4alpha-carboxylic acid decarboxylase [Rahimtula 1972]

Protein in Mus musculus: studied in [Lucas 2003]; Nsdhl (Q9R1J0) (I/LnJ and KK/HlJ inbred strains and cross breeds between KK/HlJ and I/LnJ) [Bautz 2013]
Natural substrates and products in Mus musculus: involved in the removal of C-4 methyl groups in postsqualene cholesterol synthesis [Lucas 2003]; a 3beta-hydroxysteroid-4alpha-carboxylate + NAD(P)+ -> a 3-oxosteroid + CO2 + NAD(P)H [Bautz 2013]
Function in Mus musculus: malfunction (a I/LnJ-specific nonsynonymous polymorphism in X-linked Nsdhl, which codes for sterol-4-alpha-carboxylate 3-dehydrogenase in the cholesterol synthesis pathway, causes reduced HDL cholesterol levels in plasma) [Bautz 2013]; metabolism (the enzyme sterol-4-alpha-carboxylate 3-dehydrogenase is important in the cholesterol synthesis pathway) [Bautz 2013]; HDL and non-HDL lipid contents in different mouse genotypes and correlation to gene Nsdhl, overview [Bautz 2013]
Variants in Mus musculus: A94T (naturally occurring missense mutant, mutant is not able to complement erg26 deficiency in Saccharomyces cerevisiae strain SDG200) [Lucas 2003]; G280A (loss of a HhaI restriction site) [Lucas 2003]; V53D (naturally occurring missense mutant, mutant is not able to complement erg26 deficiency in Saccharomyces cerevisiae strain SDG200) [Lucas 2003]
Cloning in Mus musculus: complementation of erg26 deficient Saccharomyces cerevisiae strain SDG200 [Lucas 2003]; gene Nsdhl, located on the X-chromosome, genotyping in 233 mice from a F2 cross between KK/HlJ and I/LnJ [Bautz 2013]
Names used in Mus musculus: NSDHL [Bautz 2013]; sterol-4-alpha-carboxylate 3-dehydrogenase [Bautz 2013]

Protein in Candida albicans: ERG26 (Q5A1B0) [Helliwell 2015]
Natural substrates and products in Candida albicans: a 3beta-hydroxysteroid-4alpha-carboxylate + NAD(P)+ -> a 3-oxosteroid + CO2 + NAD(P)H [Helliwell 2015]
Cofactors in Candida albicans: NAD(P)+ [Helliwell 2015]
Inhibitors (-) in Candida albicans: FR171456 (a natural specific inhibitor of yeast Erg26p from Monodictys sp.. FR171456 is a natural product with cholesterol-lowering properties in animal models. FR171456 significantly alters the levels of cholesterol pathway intermediates in yeast cells. FR171456 causes significant growth inhibition of strain SC5314 at. Erg26p inhibition requires the 4alpha-carboxyl group of FR171456, substitution of the 4alpha-carboxylic group of FR171456 by a carbobenzylamido group (Compound-1) decreases inhibition) [Helliwell 2015]
Function in Candida albicans: metabolism (the sterol-4-alpha-carboxylate-3-dehydrogenase is an essential enzyme in the ergosterol/cholesterol biosynthesis pathway) [Helliwell 2015]; physiological function (the sterol-4-alpha-carboxylate-3-dehydrogenase is an essential enzyme in the ergosterol/cholesterol biosynthesis pathway) [Helliwell 2015]
Names used in Candida albicans: Erg26 [Helliwell 2015]; Erg26p [Helliwell 2015]; sterol-4-alpha-carboxylate-3-dehydrogenase [Helliwell 2015]

Protein in Saccharomyces cerevisiae BY4743: ERG26 (P53199) [Helliwell 2015]
Natural substrates and products in Saccharomyces cerevisiae BY4743: a 3beta-hydroxysteroid-4alpha-carboxylate + NAD(P)+ -> a 3-oxosteroid + CO2 + NAD(P)H [Helliwell 2015]
Substrates and products in Saccharomyces cerevisiae BY4743: 3beta-hydroxy-cholest-8,24-dien-4alpha-carboxylate + NAD+ -> 4alpha-methyl-cholest-8,24-dien-3-one + CO2 + NADH [Helliwell 2015]

References:
[Rahimtula 1972] Rahimtula, A.D.; Gaylor, J.L. Investigation of the component reactions of oxidative sterol demethylation. Partial purification of a microsomal sterol 4alpha-carboxylic acid decarboxylase (1972), J. Biol. Chem., 247, 9-15.
[Lucas 2003] Lucas, M.E.; Ma, Q.; Cunningham, D.; Peters, J.; Cattanach, B.; Bard, M.; Elmore, B.K.; Herman, G.E. Identification of two novel mutations in the murine Nsdhl sterol dehydrogenase gene and development of a functional complementation assay in yeast (2003), Mol. Genet. Metab., 80, 227-233.
[Caldas 2003] Caldas, H.; Herman, G.E. NSDHL, an enzyme involved in cholesterol biosynthesis, traffics through the Golgi and accumulates on ER membranes and on the surface of lipid droplets (2003), Hum. Mol. Genet., 12, 2981-91.
[Gachotte 1998] Gachotte, D.; Barbuch, R.; Gaylor, J.; Nickel, E.; Bard, M. Characterization of the Saccharomyces cerevisiae ERG26 gene encoding the C-3 sterol dehydrogenase (C-4 decarboxylase) involved in sterol biosynthesis (1998), Proc. Natl. Acad. Sci. USA, 95, 13794-9.
[Bautz 2013] Bautz, D.J.; Broman, K.W.; Threadgill, D.W. Identification of a novel polymorphism in X-linked sterol-4-alpha-carboxylate 3-dehydrogenase (Nsdhl) associated with reduced high-density lipoprotein cholesterol levels in I/LnJ mice (2013), G3 (Bethesda), 3, 1819-1825.
[Helliwell 2015] Helliwell, S.B.; Karkare, S.; Bergdoll, M.; Rahier, A.; Leighton-Davis, J.R.; Fioretto, C.; Aust, T.; Filipuzzi, I.; Frederiksen, M.; Gounarides, J.; Hoepfner, D.; Hofmann, A.; Imbert, P.E.; Jeker, R.; Knochenmuss, R.; Krastel, P.; Margerit, A.; Memmert, K.; Miault, C.V.; Movva, N.R.; Muller, A.; Naegeli, H.-U.; Oberer, L.; Prindle, V.; Riedl, R.; Schuierer, S.; Sexton, J.A.; Tao; J.; Wagner, T.; Yin, H.; Zhang, J.; Roggo, S.; Reinker, S.; Parker, C.N. FR171456 is a specific inhibitor of mammalian NSDHL and yeast Erg26p (2015), Nat. Commun., 6, 8613.